Organism: Homo sapiens
Source: OmniPath curated transcription factor targets

Targets, with the resources that list them (1):
- CEBPB (CCAAT enhancer binding protein beta): KEGG

Transcription factor: CXCL10 (C-X-C motif chemokine ligand 10)
